9-cis, 11-trans-octadecadienoyl-CoA degradation (isomerase-dependent, yeast) (MetaCyc pathway; reactions matched in BKMS-react)

- DELTA3-DELTA2-enoyl-CoA isomerase (EC 5.3.3.8) [Homo sapiens ECHS1, EHHADH, ECI1, ECI2; Mus musculus Echs1, Ehhadh, Eci1, Eci2, Eci3; Saccharomyces cerevisiae S288C ECI1; Escherichia coli K-12 fadB; Arabidopsis thaliana AIM1, ECI1, ECI2, ECI3, MFP2]; no enzyme assigned: 3-trans-Decenoyl-CoA = 2-trans-Decenoyl-CoA
   note: natural substrates
   ids: MetaCyc RXN-14804; SABIO-RK 11323; BRENDA BS1117
- no enzyme assigned: 9-cis, 11-trans-octadecadienoyl-CoA + coenzyme A + NAD+ + dioxygen + H2O = 5-cis, 7-trans-tetradecadienoyl-CoA + acetyl-CoA + NADH + hydrogen peroxide + H+
   note: natural substrates
   ids: MetaCyc RXN-14795
- acyl-CoA oxidase (EC 1.3.3.6) [Homo sapiens ACOX1, ACOX2, ACOX3; Mus musculus Acox1, Acox2, Acox3; Saccharomyces cerevisiae S288C POX1; Arabidopsis thaliana ACX1.2, ACX3.2, ACX1, ACX2, ACX3, ACX4, At3g06690]: 5-cis, 7-trans-tetradecadienoyl-CoA + dioxygen = 2-trans, 5-cis, 7-trans-tetradecatrienoyl-CoA + hydrogen peroxide
   note: natural substrates
   ids: MetaCyc RXN-14796
- enoyl-CoA hydratase 2 (EC 4.2.1.119) [Homo sapiens HSD17B4; Mus musculus Hsd17b4; Saccharomyces cerevisiae S288C FOX2; Arabidopsis thaliana ECH2]: (3R)-hydroxy- 5-cis, 7-trans-tetradecadienoyl-CoA = 2-trans, 5-cis, 7-trans-tetradecatrienoyl-CoA + H2O
   note: natural substrates
   ids: MetaCyc RXN-14797
-  (EC 1.1.1.M19): (3R)-hydroxy- 5-cis, 7-trans-tetradecadienoyl-CoA + NAD+ = 5-cis, 7-trans-3-oxo-tetradecadienoyl-CoA + NADH + H+
   note: natural substrates
   ids: MetaCyc RXN-14798
- acetyl-CoA C-acyltransferase (EC 2.3.1.16) [Homo sapiens HADHB, SCP2, ACAA1, ACAA2; Mus musculus Hadhb, Scp2, Acaa1a, Acaa1b, Acaa2; Saccharomyces cerevisiae S288C POT1; Escherichia coli K-12 fadA, fadI; Arabidopsis thaliana KAT1, PED1, KAT5; Bacillus subtilis subsp. subtilis str. 168 fadA]: (3Z,5E)-dodec-3,5-dienoyl-CoA + acetyl-CoA = 5-cis, 7-trans-3-oxo-tetradecadienoyl-CoA + coenzyme A
   note: natural substrates
   ids: MetaCyc RXN-14799
- DELTA3-DELTA2-enoyl-CoA isomerase (EC 5.3.3.8) [Homo sapiens ECHS1, EHHADH, ECI1, ECI2; Mus musculus Echs1, Ehhadh, Eci1, Eci2, Eci3; Saccharomyces cerevisiae S288C ECI1; Escherichia coli K-12 fadB; Arabidopsis thaliana AIM1, ECI1, ECI2, ECI3, MFP2]: (3Z,5E)-dodec-3,5-dienoyl-CoA = (2E,5E)-dodeca-2,5-dienoyl-CoA
   note: natural substrates
   ids: MetaCyc RXN-14800
- enoyl-CoA hydratase 2 (EC 4.2.1.119) [Homo sapiens HSD17B4; Mus musculus Hsd17b4; Saccharomyces cerevisiae S288C FOX2; Arabidopsis thaliana ECH2]: (3R)-hydroxy-5-trans-dodecenoyl-CoA = (2E,5E)-dodeca-2,5-dienoyl-CoA + H2O
   note: natural substrates
   ids: MetaCyc RXN-14801
-  (EC 1.1.1.M19): (3R)-hydroxy-5-trans-dodecenoyl-CoA + NAD+ = (5E)-3-oxo-dodec-5-enoyl-CoA + NADH + H+
   note: natural substrates
   ids: MetaCyc RXN-14802
- acetyl-CoA C-acyltransferase (EC 2.3.1.16) [Homo sapiens HADHB, SCP2, ACAA1, ACAA2; Mus musculus Hadhb, Scp2, Acaa1a, Acaa1b, Acaa2; Saccharomyces cerevisiae S288C POT1; Escherichia coli K-12 fadA, fadI; Arabidopsis thaliana KAT1, PED1, KAT5; Bacillus subtilis subsp. subtilis str. 168 fadA]: (3E)-dec-3-enoyl-CoA + acetyl-CoA = (5E)-3-oxo-dodec-5-enoyl-CoA + coenzyme A
   note: natural substrates
   ids: MetaCyc RXN-14803
Gene names in square brackets are Swiss-Prot proteins with that EC number.